# E2f3 (E2F transcription factor 3)

Organism: Mus musculus
Source: TRRUST v2
Content: regulatory links found by sentence-based text mining and checked by hand

Activated targets (3):
- Cdkn2a (cyclin dependent kinase inhibitor 2A): PMID 16869767
- Igf2 (insulin-like growth factor 2): PMID 23530192
- Pmp2 (peripheral myelin protein 2): PMID 23530192

Targets, direction not stated (4):
- Ddb2 (damage specific DNA binding protein 2): PMID 17173070
- Fgf2 (fibroblast growth factor 2): PMID 19564414
- Mycn (Mycn proto-oncogene, bHLH transcription factor): PMID 16931907
- Tfe3 (transcription factor E3): PMID 12748276
